Pathway figure: Diagram of endocannabinoid biosynthesis and mode of action of the endocannabinoid system within a neuron
Paper: Effects of Cannabinoids on Intestinal Motility, Barrier Permeability, and Therapeutic Potential in Gastrointestinal Diseases. Kijan Crowley, et al. Int J Mol Sci. 2024 Jun;25(12). PMC11203611, F4
Text mining of the figure suggests these Homo sapiens genes: NAPEPLD, FAAH, TRPV1

Caption: Diagram of endocannabinoid biosynthesis and mode of action of the endocannabinoid system within a neuron. AEA and 2-AG activate CB1 receptors, causing a drop in cellular cAMP, inhibition of voltage gated calcium channels (VGCCs), and membrane hyperpolarization by stimulation of potassium channels [49]. This mode of action results the inhibition of neurotransmitter (NT) release into the synaptic cleft. AEA may also act by activating CB2 receptors and via the non-cannabinoid pathway using transient receptor potential cation channel subfamily V member 1 (TRPV1) [50] and G protein-coupled receptor 55 (GPR55) [51]. There is evidence that phytocannabinoids act by the CB receptors and TRP channels, although many data indicate that other mechanisms are also involved [52]. The figure was created with BioRender.com, accessed on 29 April 2024
